A drug group

Class:
Neuropsychiatric agent
DG01491  Muscarinic cholinergic receptor antagonist

Name of this drug group: Oxyphencyclimine
KEGG drug group DG00029

Members:
D08325  Oxyphencyclimine (INN)
D01006  Oxyphencyclimine hydrochloride (JAN)

Comment:
ATC code: A03AA01
